Organism: Homo sapiens

Complexes listed under this subunit:
1. [this subunit] x2 [PDB; PDB:6giu, PDB:1ima, PDB:7vce, PDB:6gj0, PDB:1imc, PDB:2hhm, PDB:1imd, PDB:1imb]

Subunit: IMPA1